Target: SECISBP2L
Organism: Homo sapiens
Identifier: Q93073
Protein name: Selenocysteine insertion sequence-binding protein 2-like

Regulation collected from pathway and interaction resources:
1. AURKA (Aurora kinase A) activates SECISBP2L [PhosphoSite, SIGNOR, iPTMnet; PMID 31314582]
2. AR (Androgen receptor) regulates transcription of SECISBP2L [HTRIdb; PMID 20610535]
3. E2F4 (Transcription factor E2F4) regulates transcription of SECISBP2L [HTRIdb; PMID 17531812]
4. FOXP3 (Forkhead box protein P3) regulates transcription of SECISBP2L [HTRIdb; PMID 20554955]
5. Phosphorylation at Thr573 by AURKA [PhosphoSite, SIGNOR; PMID 31314582]
6. Binding partners, no direction known: DYNLL2 [HINT, IntAct; PMID 33961781, 25416956]

Intercellular roles and location: intracellular